Dysregulation of lipid synthesis and related pro-oncogenic signaling pathways involved in BC development
Lipid metabolic reprograming: the unsung hero in breast cancer progression and tumor microenvironment. Mengting Wan, et al. Mol Cancer. 2025;24(NA). PMC11874147, F2

The dysregulation of lipid synthesis and related pro-oncogenic signaling pathways involved in BC development. The mitochondrial TCA cycle produces Ac-CoA, which is transformed to citrate and delivered to the cytoplasm. Citrate is transformed to Ac-CoA by ACLY, entering the lipid synthesis pathway. ACC and FASN convert Ac-CoA to SFA in the cytoplasm, constituting the basic structure of cellular membranes. Some of these SFAs are converted to MUFAs by SCD1, which increases membrane fluidity and flexibility. The Ac-CoA is converted to cholesterol through the mevalonate pathway. HMGR and HMGCS further synthesize cholesterol, which forms lipid rafts in the cell membrane. Lipid rafts provide aggregation platforms for receptors like EGFR/HER2 and ER, facilitating the clustering and activation of signaling molecules. Additionally, synthesized FAs serve not only structural roles but are also stored in the cytoplasmic FA pool. Under high energy demands, FAs are transported into mitochondria for β-oxidation, generating steady energy for BC cells metabolism. The lipid metabolic pathway is regulated by multiple signaling pathways particularly the mTOR and PI3K/AKT pathways. These pathways activate transcription factors, including SREBP1/2 to upregulate ACLY, ACC, SCD1, and FASN, maintaining BC cells lipid and energy production efficiency. In hormone-dependent BC, estrogen activates the PI3K/AKT pathway via ER, boosting lipid production and imparting cancer cells greater proliferative potential and drug resistance. Lipid synthesis is a crucial metabolic pathway, promoting BC cells proliferation, EMT, and drug resistance, particularly exacerbating malignant traits in hormone-dependent BC. Abbreviations: TCA, Tricarboxylic Acid Cycle; Ac-CoA, Acetyl-Coenzyme A; ACLY, ATP Citrate Lyase; SFA, Saturated fatty acids; MUFA, Monounsaturated fatty acids; ACC, Acetyl-CoA Carboxylase; FASN, Fatty Acid Synthase; SCD, Stearoyl-CoA Desaturase 1; HMGCS, 3-Hydroxy-3-Methylglutaryl-CoA Synthase; HMGCR, 3-Hydroxy-3-Methylglutaryl-CoA Reductase; ER, Estrogen Receptor; EMT, Epithelial-mesenchymal transition

Candidate Homo sapiens genes, from OCR of the figure and alias matching: FAS, ACLY, HMGCR, EGFR, ABCA1
